kurarinol
Homo sapiens, Comparative Toxicogenomics Database, MeSH C526229

Kurarinol results in decreased expression of protein:
- BCL2L1, CCND1, MCL1 (PMID 24997323)

Kurarinol results in decreased expression of mRNA:
- BCL2L1, MCL1 (PMID 24997323)

Kurarinol results in increased activity of protein:
- CASP3 (PMID 24997323)

Kurarinol results in decreased phosphorylation of protein:
- STAT3 (PMID 24997323)

Interactions in context:
- kurarinol inhibits the reaction [STAT3 protein binds to BCL2L1 promoter] (PMID 24997323)
- STAT3 protein inhibits the reaction [kurarinol results in increased activity of CASP3 protein] (PMID 24997323)

Effects on cell and tissue processes:
- kurarinol results in increased apoptotic DNA fragmentation, in Hep G2 Cells (PMID 24997323)
- kurarinol results in increased apoptotic DNA fragmentation, in Liver, Cell Line, Tumor (PMID 24997323)
- kurarinol results in increased apoptotic process, in Hep G2 Cells (PMID 24997323)
- kurarinol results in increased apoptotic process, in Liver, Cell Line, Tumor (PMID 24997323)
- STAT3 protein inhibits the reaction [kurarinol results in increased apoptotic process], in Hep G2 Cells (PMID 24997323)
- STAT3 protein inhibits the reaction [kurarinol results in increased apoptotic process], in Liver, Cell Line, Tumor (PMID 24997323)
- kurarinol results in increased negative regulation of mitotic cell cycle, in Hep G2 Cells (PMID 24997323)
- kurarinol results in increased negative regulation of mitotic cell cycle, in Liver, Cell Line, Tumor (PMID 24997323)
